poly(N-vinylpyrrolidine)
Rattus norvegicus, Comparative Toxicogenomics Database, MeSH C505150

Interactions in context:
- [[Taurine binds to Zinc] which co-treated with poly(N-vinylpyrrolidine)] results in decreased expression of IL1B protein (PMID 27501764)
- [[Taurine binds to Zinc] which co-treated with poly(N-vinylpyrrolidine)] results in decreased expression of MAPK1 protein modified form (PMID 27501764)
- [[Taurine binds to Zinc] which co-treated with poly(N-vinylpyrrolidine)] results in decreased expression of MAPK8 protein modified form (PMID 27501764)
- [[Taurine binds to Zinc] which co-treated with poly(N-vinylpyrrolidine)] results in decreased expression of MAPK9 protein modified form (PMID 27501764)

Effects on cell and tissue processes:
- [[Taurine binds to Zinc] which co-treated with poly(N-vinylpyrrolidine)] results in decreased bilirubin transport, in Serum (PMID 27501764)
- [[[Taurine binds to Zinc] which co-treated with poly(N-vinylpyrrolidine)] results in decreased bilirubin transport] which results in decreased abundance of Bilirubin, in Serum (PMID 27501764)
- [[Taurine binds to Zinc] which co-treated with poly(N-vinylpyrrolidine)] results in increased cholesterol homeostasis, in Serum (PMID 27501764)
- [[[Taurine binds to Zinc] which co-treated with poly(N-vinylpyrrolidine)] results in increased cholesterol homeostasis] which results in decreased abundance of Cholesterol, in Serum (PMID 27501764)
- [[Taurine binds to Zinc] which co-treated with poly(N-vinylpyrrolidine)] results in decreased intrahepatic bile duct development, in Liver (PMID 27501764)
- [[Taurine binds to Zinc] which co-treated with poly(N-vinylpyrrolidine)] results in decreased leukocyte migration involved in inflammatory response, in Liver (PMID 27501764)
- [[Taurine binds to Zinc] which co-treated with poly(N-vinylpyrrolidine)] results in decreased positive regulation of apoptotic process, in Liver (PMID 27501764)
- [[Taurine binds to Zinc] which co-treated with poly(N-vinylpyrrolidine)] results in increased zinc ion homeostasis, in Serum (PMID 27501764)
- [[[Taurine binds to Zinc] which co-treated with poly(N-vinylpyrrolidine)] results in increased zinc ion homeostasis] which results in increased abundance of Zinc, in Serum (PMID 27501764)
